Pathway: dUMP biosynthesis
Organism: Helicobacter pylori (strain ATCC 700392 / 26695) (Campylobacter pylori)

Class: Pyrimidine metabolism

Sub-pathway: dUMP from dCTP (dUTP route)
Step 1 of 2: dCTP deaminase, gene dcd (HP_0372), UniProt O25136, EC 3.5.4.13
  dCTP + H2O + H(+) = dUTP + NH4(+) [RHEA:22680]
  Function: Catalyzes the deamination of dCTP to dUTP.
  Evidence for the pathway: by sequence model
Step 2 of 2: Deoxyuridine 5'-triphosphate nucleotidohydrolase, gene dut (HP_0865), UniProt O25536, EC 3.6.1.23
  dUTP + H2O = dUMP + diphosphate + H(+) [RHEA:10248]
  Cofactors: Mg(2+)
  Evidence for the pathway: by sequence model
